Regulon: HrcA regulon
Species: Streptococcus equi subsp. zooepidemicus MGCS10565
Database: RegPrecise 3
Biological process: Heat shock response
Effector: Heat shock
Regulator family: HrcA
Regulator locus tag: Sez_0400
Regulog: HrcA - Streptococcaceae
Regulator type: Transcription factor
Regulation mode: repressor
Size: 5 genes in 3 operons
Method: comparative genomics reconstruction; positions are relative to the first gene's start codon

Regulated operons:
- hrcA-grpE. Site: TTAGCAGTCCGATGTATAGAGTGCTAA at -48 (score 6.9). Genes: hrcA (Sez_0400): Heat shock response transcriptional regulator HrcA, HrcA family; grpE (Sez_0401): Heat shock protein GrpE.
- groS-groL. Site: TTAGCACTCATAAAACAAGAGTGCTAA at -65 (score 7.7). Genes: groS (Sez_0145): Heat shock protein 60 family co-chaperone GroES; groL (Sez_0146): Heat shock protein 60 family chaperone GroEL.
- clpL. Site: TTATCACTCTATACTGGATAGTGCTAA at -141 (score 5.9). Genes: clpL (Sez_0605): ATP-dependent Clp protease, ATP-binding subunit.
